# Bendazac
KEGG drug group DG00765

## Class
  Anti-inflammatory
  DG01906  Anti-inflammatory drug, acetic acid derivatives
  DG01504  Nonsteroidal anti-inflammatory drug (NSAID)
  DG01906  Anti-inflammatory drug, acetic acid derivatives

## Members
  D01594  Bendazac (JAN/USAN/INN)  <JP>
  D07503  Bendazac lysine (BAN)

## Comment
  ATC code: M02AA11 S01BC07
